Pathway figure: Structure-based identification of a new IAP-targeting compound that induces cancer cell death inducing NFKB pathway
Paper: Structure-based identification of a new IAP-targeting compound that induces cancer cell death inducing NF-κB pathway. Federica Cossu, et al. Comput Struct Biotechnol J. 2021;19:6366-6374. PMC8649670, F35

Caption: Figure
